Type: synthetic organic

Targets:
Peptide transporter 1 [SLC15A1] (inhibitor, inhibition, non-selective; pKi 5.0-5.3; human; PMID 11284702)
Peptide transporter 2 [SLC15A2] (inhibitor, inhibition, non-selective; pKi 6.2; human; PMID 16868651, 11751927)

Ligand: Lys[Z(NO2)]-Pro